f5 (ZFIN:ZDB-GENE-030131-5531)
Organism: Danio rerio
Type: Gene Ontology causal activity model

Annotated activities:
- f5 acts causally upstream of or within response to bacterium [direct assay: PMID 15829308]
- f5 acts causally upstream of or within hemostasis [mutant phenotype: PMID 31167819]